cholesta-5,7-dien-3beta,25-diol (cpd37673) in ModelSEED biochemistry

formula C27H44O2, charge 0; SMILES C[C@H](CCCC(C)(C)O)[C@H]1CC[C@H]2C3=CC=C4C[C@@H](O)CC[C@]4(C)[C@H]3CC[C@]12C; InChIKey JJFYNCJHSCTBPW-TVQCKQBJSA-N

Synonyms: (3beta)-cholesta-5,7-diene-3,25-diol; 25-Hydroxy-7-dehydrocholesterol; 25-Hydroxyprovitamin D3; 25-OH-7-DHC; 3beta,25-dihydroxycholesta-5,7-diene; 7-Dehydro-25-hydroxycholesterol; Cholesta-5,7-diene-3beta,25-diol

ChEBI 137057

Formed in:
- O2 + Provitamin D3 + reduced [NADPH--hemoprotein reductase] <=> H2O + H+ + cholesta-5,7-dien-3beta,25-diol + oxidized [NADPH--hemoprotein reductase] (rxn53455)
- H2O + Provitamin D3 + Sulfur-Acceptors <=> 2 H+ + Donor-H2 + cholesta-5,7-dien-3beta,25-diol (rxn56108)